# Med16, mediator complex subunit 16 (Mus musculus)

Lipid-related gene in the LIPID MAPS Proteome Database (LMP002153). Gene ID 216154. UniProt Q3UET8.

Synonyms: 95kDa; A630083L04; Thrap5; Trap95
Map Location: 10 C1 10
GO function: catalytic activity (IEA)
GO process: transcription from RNA polymerase II promoter (IC)
GO component: mediator complex (IDA)
Domains: Mediator complex, subunit Med16; Soluble quinoprotein glucose/sorbosone dehydrogenase; WD40_repeat; WD40-repeat-containing domain; WD40/YVTN repeat-like-containing domain